MNXR171185: reaction in the MetaNetX namespace

Reaction: H(+) (MNXM1) + NADPH (MNXM738702) + 1-hexadecanoyl-2-(5-oxopentanoyl)-sn-glycero-3-phospho-(1'-sn-glycerol) (MNXM746833) = NADP(+) (MNXM5) + 1-hexadecanoyl-2-(5-hydroxypentanoyl)-sn-glycero-3-phospho-(1'-sn-glycerol) (MNXM746834)
Mass and charge balanced.
Compounds:
- H(+) (MNXM1; mnx:PROTON), H, charge 1, SMILES [H+]
- NADPH (MNXM738702; chebi:57783), C21H26N7O17P3, charge -4, SMILES NC(=O)C1=CN([C@@H]2O[C@H](COP(=O)([O-])OP(=O)([O-])OC[C@H]3O[C@@H](N4C=NC5=C4N=CN=C5N)[C@H](OP(=O)([O-])[O-])[C@@H]3O)[C@@H](O)[C@H]2O)C=CC1
- 1-hexadecanoyl-2-(5-oxopentanoyl)-sn-glycero-3-phospho-(1'-sn-glycerol) (MNXM746833; chebi:142758), C27H50O11P, charge -1, SMILES CCCCCCCCCCCCCCCC(=O)OC[C@H](COP(=O)([O-])OC[C@@H](O)CO)OC(=O)CCCC=O
- NADP(+) (MNXM5; chebi:58349), C21H25N7O17P3, charge -3, SMILES NC(=O)C1=CC=C[N+]([C@@H]2O[C@H](COP(=O)([O-])OP(=O)([O-])OC[C@H]3O[C@@H](N4C=NC5=C4N=CN=C5N)[C@H](OP(=O)([O-])[O-])[C@@H]3O)[C@@H](O)[C@H]2O)=C1
- 1-hexadecanoyl-2-(5-hydroxypentanoyl)-sn-glycero-3-phospho-(1'-sn-glycerol) (MNXM746834; chebi:142759), C27H52O11P, charge -1, SMILES CCCCCCCCCCCCCCCC(=O)OC[C@H](COP(=O)([O-])OC[C@@H](O)CO)OC(=O)CCCCO

The same reaction in each source database:
- Rhea 58760: 1-hexadecanoyl-2-(5-oxopentanoyl)-sn-glycero-3-phospho-(1'-sn-glycerol) + NADPH + H(+) = 1-hexadecanoyl-2-(5-hydroxypentanoyl)-sn-glycero-3-phospho-(1'-sn-glycerol) + NADP(+)
